# probable transcriptional regulator (PA2299)

Organism: Pseudomonas aeruginosa PAO1
Location: Cytoplasmic
General function: regulation of transcription, DNA-templated
Specific function: DNA binding, sequence-specific DNA binding transcription factor activity

## Gene Ontology
Function: DNA binding; sequence-specific DNA binding transcription factor activity
Process: regulation of transcription, DNA-templated